Organism: Arabidopsis thaliana
Source: AGRIS AtRegNet

Activated targets (1):
- VND7 (AT1G71930), vascular related NAC-domain protein 7: direct, PMID 25265867

Regulon: LBD18 regulon
Regulator gene: AT2G45420, LOB domain-containing protein 18
